iNF517: GlycolysisGluconeogenesis
Organism: Lactococcus lactis subsp. cremoris MG1363
10 reactions and 13 genes.

reaction | equation | compartment | EC | gene rule | PMID
Enolase | D-Glycerate 2-phosphate <=> H2O + Phosphoenolpyruvate | cytosol | 4.2.1.11 | LLMG_RS03215 | -
Glucose-6-phosphate isomerase | D-Glucose 6-phosphate <=> D-Fructose 6-phosphate | cytosol | 5.3.1.9 | pgi | -
Phosphofructokinase | ATP + D-Fructose 6-phosphate => ADP + D-Fructose 1,6-bisphosphate + H+ | cytosol | 2.7.1.11 | LLMG_RS05680 | -
Fructose-bisphosphate aldolase | D-Fructose 1,6-bisphosphate <=> Dihydroxyacetone phosphate + Glyceraldehyde 3-phosphate | cytosol | 4.1.2.13 | LLMG_RS10835 | -
Triose-phosphate isomerase | Dihydroxyacetone phosphate <=> Glyceraldehyde 3-phosphate | cytosol | 5.3.1.1 | tpiA | -
Glyceraldehyde-3-phosphate dehydrogenase | Glyceraldehyde 3-phosphate + Nicotinamide adenine dinucleotide + Phosphate <=> 3-Phospho-D-glyceroyl phosphate + H+ + Nicotinamide adenine dinucleotide - reduced | cytosol | 1.2.1.12, 1.2.1.59 | LLMG_RS02785 or LLMG_RS12755 | -
Phosphoglycerate kinase | 3-Phospho-D-glycerate + ATP <=> 3-Phospho-D-glyceroyl phosphate + ADP | cytosol | 2.7.2.3 | LLMG_RS01325 | -
Fructose-bisphosphatase | D-Fructose 1,6-bisphosphate + H2O => D-Fructose 6-phosphate + Phosphate | cytosol | 3.1.3.11 | LLMG_RS01385 | -
Phosphoglycerate mutase | D-Glycerate 2-phosphate <=> 3-Phospho-D-glycerate | cytosol | 5.4.2.1, 5.4.2.11, 5.4.2.12 | LLMG_RS01830 or LLMG_RS09625 or LLMG_RS07955 | -
Fructose-1-phosphate kinase | ATP + D-Fructose 1-phosphate => ADP + D-Fructose 1,6-bisphosphate + H+ | cytosol | 2.7.1.56 | LLMG_RS07905 | -

Genes: LLMG_RS03215, LLMG_RS02785, LLMG_RS12755, pgi, LLMG_RS05680, LLMG_RS01325, LLMG_RS01830, LLMG_RS09625, LLMG_RS07955, LLMG_RS10835, LLMG_RS01385, tpiA, LLMG_RS07905